Phosphorylated MAP kinase kinase MKK2/SSP33 (MAP kinase kinase MKK2/SSP33, MKK2, UniProt P32491)

Organism: Saccharomyces cerevisiae S288C
Modifications: Phosphate on MKK2
EC: 2.7.12.2

Function
MAPKK involved in the protein kinase C signaling pathway; involved in control of cell integrity; upon activation by Bck1p phosphorylates downstream target, Slt2p; functionally redundant with Mkk1p; MKK2 has a paralog, MKK1, that arose from the whole genome duplication. - Yeast Genome

Regulation
Phosphorylated serine/threonine-protein kinase BCK1/SLK1/SSP31 activates (+) Phosphorylated MAP kinase kinase MKK2/SSP33